Mbf1p, Rps3p, Asc1p prevent stalled ribosomes from frameshifting
Organism: Saccharomyces cerevisiae S288C
Type: Gene Ontology causal activity model

Activities:
1. activity of MBP1 [mutant phenotype: PMID 30465652]
   is causally upstream of or within maintenance of translational fidelity [mutant phenotype: PMID 30465652]
2. activity of ASC1 [mutant phenotype: PMID 30465652]
   is causally upstream of or within maintenance of translational fidelity [mutant phenotype: PMID 30465652]
3. activity of RPS3 [mutant phenotype: PMID 30465652]
   is causally upstream of or within maintenance of translational fidelity [mutant phenotype: PMID 30465652]

Gene products: ASC1, MBP1, RPS3